Organism: Homo sapiens

Regulation collected from pathway and interaction resources:
1. Binding partners, no direction known: DYNLT1 [HINT, HPRD, Lit-BM-17, SPIKE; PMID 15503857, 5503857, 17145710]

Intercellular roles and location: intracellular

Target: HSPB9
Identifier: Q9BQS6
Protein name: Heat shock protein beta-9